2-Ene-VPA (cpd16455) in ModelSEED biochemistry

formula C8H13O2, charge -1, mass 141.0; SMILES CC/C=C(\CCC)C(=O)[O-]; InChIKey ZKNJEOBYOLUGKJ-FNORWQNLSA-M

Synonyms: 2-En-valproic acid; 2-n-Propyl-2-pentenoic acid

KEGG C16653

Formed in:
- Valproic acid <=> 2 H+ + 2-Ene-VPA (rxn11863)
Consumed in:
- H2O + 2-Ene-VPA <=> 3-OH-VPA (rxn11865)